Reaction: a halide anion (MNXM727915) + a (2R)-2-hydroxycarboxylate (MNXM729443) = an (S)-2-haloacid (MNXM96149) + H2O (WATER)
Not balanced or not checked.
Compounds:
- a halide anion (MNXM727915; chebi:16042)
- a (2R)-2-hydroxycarboxylate (MNXM729443; chebi:58314), C2H2O3*, charge -1, SMILES [*][C@@H](O)C(=O)[O-]
- an (S)-2-haloacid (MNXM96149; chebi:137405), C2HO2*2, charge -1, SMILES [*]C([*])C(=O)[O-]
- H2O (WATER; mnx:WATER), H2O, charge 0, SMILES [H]O[H]

The same reaction in each source database:
- MetaCyc: an (S)-2-halocarboxylate + H2O => a (2R)-2-hydroxyfatty acid + a halide anion + H+
- Rhea: an (S)-2-haloacid + H2O = a (2R)-2-hydroxycarboxylate + a halide anion + H(+)

Names: 2-haloacid dehalogenase (configuration-inverting); (S)-2-haloacid dehalogenase
EC numbers: 3.8.1.10 (2-haloacid dehalogenase (configuration-inverting)); 3.8.1.2 ((S)-2-haloacid dehalogenase)
Source identifiers: MetaCyc 2-HALOACID-DEHALOGENASE-RXN, Rhea 11192
MetaNetX MNXR151824
